uncharacterized protein
KEGG ortholog K09157

[Functional classification]
- KEGG Orthology (KO) > Not Included in Pathway or Brite > Poorly characterized > Function unknown

[Cross-references]
- COG: COG2848
